TRPM7 (transient receptor potential cation channel, subfamily M, member 7)
Signalling relations curated in SPIKE. Organism: Homo sapiens.

Interacts with: MYH10 [PMID 18675813]; MYH9 [PMID 18675813]; MBP (IP) [PMID 16713569]; MYH14 [PMID 18675813]